Organism: Rhizobium johnstonii (strain DSM 114642 / LMG 32736 / 3841) (Rhizobium leguminosarum bv. viciae)

Member: Glycogen synthase, gene glgA (RL4117), UniProt Q1MBS7, EC 2.4.1.21
  [(1->4)-alpha-D-glucosyl](n) + ADP-alpha-D-glucose = [(1->4)-alpha-D-glucosyl](n+1) + ADP + H(+) [RHEA:18189]
  Function: Synthesizes alpha-1,4-glucan chains using ADP-glucose.
  Evidence for the pathway: by sequence model
Member: 1,4-alpha-glucan branching enzyme GlgB 1, gene glgB1 (RL4115), UniProt Q1MBS9, EC 2.4.1.18
  Transfers a segment of a (1->4)-alpha-D-glucan chain to a primary hydroxy group in a similar glucan chain.
  Evidence for the pathway: by sequence model
Member: 1,4-alpha-glucan branching enzyme GlgB 2, gene glgB2 (pRL120710), UniProt Q1M3A7, EC 2.4.1.18
  Transfers a segment of a (1->4)-alpha-D-glucan chain to a primary hydroxy group in a similar glucan chain.
  Evidence for the pathway: by sequence model
Member: Glucose-1-phosphate adenylyltransferase, gene glgC (RL4116), UniProt Q1MBS8, EC 2.7.7.27
  alpha-D-glucose 1-phosphate + ATP + H(+) = ADP-alpha-D-glucose + diphosphate [RHEA:12120]
  Function: Involved in the biosynthesis of ADP-glucose, a building block required for the elongation reactions to produce glycogen. Catalyzes the reaction between ATP and alpha-D-glucose 1-phosphate (G1P) to produce pyrophosphate and ADP-Glc.
  Evidence for the pathway: by sequence model

Pathway: glycogen biosynthesis (glycan biosynthesis) in Rhizobium johnstonii (strain DSM 114642 / LMG 32736 / 3841) (Rhizobium leguminosarum bv. viciae).
